Pathway figure: Enrichment of the Notch signaling pathway in glioma CSCs
Paper: Constitutive Activation of Signal Transducer and Activator of Transcription 3 (STAT3) and Nuclear Factor κB Signaling in Glioblastoma Cancer Stem Cells Regulates the Notch Pathway. Jo Meagan Garner, et al. J Biol Chem. 2013 Sep 6;288(36):26167-26176. PMC3764819, F4
Text mining of the figure suggests these Homo sapiens genes: ADAM17, DTX3, DVL3, HES5, HEY1, JAG1, JAG2, KAT2A, NOTCH1, NOTCH3, NOTCH4, NUMBL, RBPJ, CTBP1, STAT3

Caption: Enrichment of the Notch signaling pathway in glioma CSCs. A, RNA from MT330 and GBM6 monolayer (mono) and spheroid CSC (Sp-CSC) cultures was prepared, and microarray analysis was performed. B, schematic of the interaction of the Notch pathway with the STAT3 and NF-κB signaling pathways using Search Tool for the Retrieval on Interacting Genes/Proteins analysis.
